Text mining of the figure suggests these Homo sapiens genes: INSR, IRS1, PDK1

Caption: Targeting the PI3K pathway in cancer with small-molecule inhibitors. Inhibitors discussed in the text are included in the figure. IGF-1R, insulin-like growth factor 1 receptor; InsR, insulin receptor; IRS1, insulin receptor substrate 1; mTORC, mammalian target of rapamycin complex; PDK1, phosphoinositide-dependent kinase 1; PI3K, phosphoinositide 3-kinase; RTK, receptor tyrosine kinase.
Paper: Inhibition of the PI3K/AKT/mTOR Pathway in Solid Tumors. Patricia Mucci LoRusso. J Clin Oncol. 2016 Nov 1;34(31):3803-3815. PMC6366304, F3
Pathway figure: Targeting the PI3K pathway in cancer with small-molecule inhibitors
